Pathway figure: Analysis of the coumarin biosynthesis pathway in Peucedanum praeruptorum Dunn
Paper: Integrated phenotypic, phytochemical and transcriptomic analysis reveals shading effects on early bolting in Peucedanum praeruptorum Dunn. Jing Xie, et al. BMC Genomics. 2026;27(NA). PMC13097881, F11
Candidate Homo sapiens genes, from OCR of the figure and alias matching: CCR1, EFS, CCR2

Caption: Analysis of the coumarin biosynthesis pathway in Peucedanum praeruptorum Dunn. A correlation heatmap of gene expression levels and contents of coumarin components. B the coumarin biosynthesis pathway. Asterisks indicate significant differences at levels of p < 0.05 according to Pearson’s correlation coefficient. The red fonts indicates the key genes involved in coumarin biosynthesis response to shading environment
